Participants:
- L-cysteinyl-[protein]: GENERIC:10131; reactive part L-cysteine residue (CHEBI:29950)
- fumarate [fumarate(2−)]: CHEBI:29806; formula C4H2O4, charge -2; SMILES O=C([O-])/C=C/C(=O)[O-]
- S-(2-succinyl)-L-cysteinyl-[protein]: GENERIC:15370; reactive part S-(2-succinyl)-L-cysteine residue (CHEBI:143134)
Reaction SMILES (left to right): *N[C@@H](CS)C(*)=O.O=C([O-])/C=C/C(=O)[O-]>>*N[C@@H](CSC(CC(=O)[O-])C(=O)[O-])C(*)=O
Status: approved, chemically balanced.

Literature: PMID:30718813, PMID:16624247

These participants make up RHEA:59508: L-cysteinyl-[protein] + fumarate = S-(2-succinyl)-L-cysteinyl-[protein]
Comment: This reaction can occur spontaneously.
